Pathway: Calvin cycle
Organism: Prochlorococcus marinus (strain AS9601)

Class: Carbohydrate biosynthesis

Member: D-fructose 1,6-bisphosphatase class 2/sedoheptulose 1,7-bisphosphatase, gene A9601_08291, UniProt A2BQQ2, EC 3.1.3.11, 3.1.3.37
  beta-D-fructose 1,6-bisphosphate + H2O = beta-D-fructose 6-phosphate + phosphate [RHEA:11064]
  D-sedoheptulose 1,7-bisphosphate + H2O = D-sedoheptulose 7-phosphate + phosphate [RHEA:17461]
  Cofactors: Mn(2+)
  Function: Catalyzes the hydrolysis of fructose 1,6-bisphosphate (Fru 1,6-P2) and sedoheptulose 1,7-bisphosphate (Sed 1,7-P2) to fructose 6-phosphate and sedoheptulose 7-phosphate, respectively.
